RBCK1: innate immunity interactions
Curated in InnateDB. Organism: Homo sapiens.

Complex of 3 interactors (physical association). anti tag coimmunoprecipitation, epithelial cell, embryonic kidney cell line, PMID 21709223
Complex of 6 interactors (physical association). anti tag coimmunoprecipitation, epithelial cell, embryonic kidney cell line, PMID 21903422
IKBKG interacts with RBCK1 (physical association). anti tag coimmunoprecipitation, epithelial cell, embryonic kidney cell line, PMID 21709223; affinity chromatography technology, PMID 21709223; affinity chromatography technology, PMID 23032186; affinity chromatography technology, PMID 21811235; protein array, PMID 20098747; affinity chromatography technology, PMID 23732909; affinity chromatography technology, PMID 23986494; anti tag coimmunoprecipitation, PMID 21455180
RBCK1 interacts with IRF3 (physical association). anti tag coimmunoprecipitation, kidney cell line, PMID 18711448
RBCK1 physically interacts with MAP3K7 (physical interaction). anti tag coimmunoprecipitation, kidney cell line, PMID 17449468
RBCK1 physically interacts with RIPK1 (physical interaction). coimmunoprecipitation, kidney cell line, PMID 17449468
RBCK1 physically interacts with TAB2 (physical interaction). anti tag coimmunoprecipitation, kidney cell line, PMID 17449468
RBCK1 physically interacts with TAB3 (physical interaction). coimmunoprecipitation, kidney cell line, PMID 17449468
RBCK1 physically interacts with TRAF6 (physical interaction). anti tag coimmunoprecipitation, kidney cell line, PMID 17449468
RNF31 interacts with RBCK1 (physical association). anti tag coimmunoprecipitation, epithelial cell, embryonic kidney cell line, PMID 19136968
Ubiquitination reaction involving RNF31 and RBCK1 (ubiquitination reaction; RNF31 as enzyme, RBCK1 as enzyme). enzymatic study, PMID 19136968